triclocarban
Mus musculus, Comparative Toxicogenomics Database, MeSH C009540

Triclocarban results in increased expression of mRNA:
- Cyp1b1, Cyp2b10 (PMID 22761658)

Triclocarban results in decreased expression of protein:
- Gjc1, Tjp1 (PMID 35413382)

Triclocarban results in increased expression of protein:
- Cyp2b10 (PMID 22761658)

Triclocarban results in decreased expression of protein modified form:
- Gja1 (PMID 35413382)

Interactions in context:
- NR1I3 gene mutant form inhibits the reaction [triclocarban results in increased expression of CYP2B10 mRNA] (PMID 22761658)
- NR1I3 gene mutant form inhibits the reaction [triclocarban results in increased expression of CYP2B10 protein] (PMID 22761658)
- triclocarban results in decreased expression of and affects the localization of GJA1 protein (PMID 35413382)
- IL10 gene mutant form results in increased susceptibility to triclocarban (PMID 31868902)
- triclocarban inhibits the reaction [lipopolysaccharide, Escherichia coli O111 B4 results in increased secretion of IL6 protein] (PMID 21741984)
- triclocarban inhibits the reaction [lipopolysaccharide, Escherichia coli O111 B4 results in increased secretion of TNF protein] (PMID 21741984)

Effects on cell and tissue processes:
- [triclocarban co-treated with Dextran Sulfate] results in increased cell population proliferation, in Colon (PMID 37385329)
- 2-(2-amino-3-methoxyphenyl)-4H-1-benzopyran-4-one inhibits the reaction [triclocarban results in decreased gap junction-mediated intercellular transport], in Sertoli Cells, Cell Line (PMID 35413382)
- 4-(4-fluorophenyl)-2-(4-hydroxyphenyl)-5-(4-pyridyl)imidazole inhibits the reaction [triclocarban results in decreased gap junction-mediated intercellular transport], in Sertoli Cells, Cell Line (PMID 35413382)
- triclocarban results in decreased gap junction-mediated intercellular transport, in Sertoli Cells, Cell Line (PMID 35413382)
- triclocarban affects the reaction [[Dextran Sulfate affects indole metabolic process] which results in decreased abundance of 3-(indol-3-yl)propionic acid], in Colon (PMID 37385329)
- [triclocarban co-treated with Dextran Sulfate] results in increased lymphocyte migration, in Colon (PMID 37385329)
- triclocarban results in increased negative regulation of cellular metabolic process, in Sertoli Cells, Cell Line (PMID 35413382)
- triclocarban results in increased negative regulation of ERK1 and ERK2 cascade, in Sertoli Cells, Cell Line (PMID 35413382)
- triclocarban results in increased negative regulation of p38MAPK cascade, in Sertoli Cells, Cell Line (PMID 35413382)
- triclocarban affects the reaction [[Dextran Sulfate results in decreased short-chain fatty acid metabolic process] which results in decreased abundance of Acetic Acid], in Cecum (PMID 37385329)
- triclocarban affects the reaction [[Dextran Sulfate results in decreased short-chain fatty acid metabolic process] which results in decreased abundance of Butyric Acid], in Cecum (PMID 37385329)
- triclocarban affects the reaction [[Dextran Sulfate results in decreased short-chain fatty acid metabolic process] which results in decreased abundance of propionic acid], in Cecum (PMID 37385329)
